Autophagy plays a double-edged sword role in liver diseases
Autophagy plays a double-edged sword role in liver diseases. Jing-chao Zhou, et al. J Physiol Biochem. 2022;78(1):9-17. PMC8873123, F3

Autophagy plays a pro-fibrosis role. Autophagy promotes liver fibrosis through multiple pathways: (1) The TGF-β1/Smad signaling pathway; (2) the NF-κB signaling pathway; (3) the PI3K/AKT/mTOR signaling pathway; and (4) the Hedgehog signaling pathway

Text mining of the figure suggests these Homo sapiens genes: MTOR, HMGB1, ATG13, DNMT3A, ATG7, TGFBI, ATG9A, ATG5, ATG12
